# LTK
Organism: Homo sapiens
Identifier: P29376
Protein name: Leukocyte tyrosine kinase receptor

Regulation collected from pathway and interaction resources:
- ALKAL1 (ALK and LTK ligand 1) acts on LTK [HINT, ICELLNET, connectomeDB2020; PMID 26418745, 34646012, 26630010]
- ALKAL2 (ALK and LTK ligand 2) acts on LTK [ICELLNET, connectomeDB2020; PMID 26630010]
- Signalling regulators without a cited paper, each activates LTK: CD63, ECM1, FN1, GDNF, IL3, PTPRF [Wang]
- Signalling regulators without a cited paper, each inhibits LTK: KCNN1, NPPA, ZAP70 [Wang]
- Small molecules without a cited paper, each acts on LTK: 10113978, 176870, 25141092, 3081361 [CancerDrugsDB]

Intercellular roles and location: cell surface, extracellular, intracellular, plasma membrane, plasma membrane transmembrane, receptor, transmembrane, transmembrane predicted
SignaLink pathways: Receptor tyrosine kinase